Pathway figure: Compartmentalization of the AOS and HPL branches of the Vick and Zimmerman pathway in plants
Paper: ALLENE OXIDE SYNTHASE and HYDROPEROXIDE LYASE, Two Non-Canonical Cytochrome P450s in Arabidopsis thaliana and Their Different Roles in Plant Defense. Sachin Rustgi, et al. Int J Mol Sci. 2019 Jun;20(12):3064. PMC6627107, F5

Caption: Compartmentalization of the AOS and HPL branches of the Vick and Zimmerman pathway in plants. (a) Under unperturbed conditions, the link between LOX2 and AOS is less strong, causing a portion of 13-HPOT to leak out of the enzymatic channel. The free 13-HPOT serves as substrate for HPL to produce green leaf volatiles. (b) In response to herbivory, however, the amount of chloroplastic AOS and AOC increases, effectively recruiting LOX2 into the LOX2–AOS–AOC complex. This prevents leakage of 13-HPOT and consequently promotes cis-(+)-OPDA production.
